twitching motility protein PilU
KEGG ortholog K02670
Symbol: pilU

Functional classification:
  KEGG Orthology (KO) > Brite Hierarchies > Protein families: signaling and cellular processes > Secretion system
  KEGG Orthology (KO) > Brite Hierarchies > Protein families: signaling and cellular processes > Bacterial motility proteins
  Secretion system > Type II secretion system > Pilin secretion/fimbrial assembly protein
  Bacterial motility proteins > Pilus system > Twitching motility proteins

Genes in model organisms:
  Pseudomonas aeruginosa PAO1: pilU

Cross-references:
  COG: COG2805
  TC: 3.A.15.2

References:
  Whitchurch CB and Mattick JS. Characterization of a gene, pilU, required for twitching motility but not phage sensitivity in Pseudomonas aeruginosa. Mol Microbiol 13:1079-91 (1994) PMID:7854122
  Adams DW et al. The type IV pilus protein PilU functions as a PilT-dependent retraction ATPase. PLoS Genet 15:e1008393 (2019) doi:10.1371/journal.pgen.1008393
